MetaCyc pathway: L-malate degradation I

1 reaction in ModelSEED biochemistry, ordered through shared intermediates.

1. rxn11132 | malolactic enzyme | H+ + L-Malate => CO2 + L-Lactate | EC 4.1.1.101; dG'0 -4.9 +/- 0.8 kcal/mol (Group contribution)

Classes: (S)-Malate Degradation; Acid Resistance; Detoxification; Carboxylate Degradation; Degradation/Utilization/Assimilation